Pathway: CTP biosynthesis via de novo pathway
Organism: Arthrobacter sp. (strain FB24)

Class: Pyrimidine metabolism

Sub-pathway: UDP from UMP (UMPK route)
Step 1 of 1: Uridylate kinase, gene pyrH (Arth_1369), UniProt A0JUP3, EC 2.7.4.22
  UMP + ATP = UDP + ADP [RHEA:24400]
  Regulation: Inhibited by UTP.
  Location: Cytoplasm
  Evidence for the pathway: by sequence model
